Organism: Alkaliphilus oremlandii (strain OhILAs) (Clostridium oremlandii (strain OhILAs))

Sub-pathway: UDP from UMP (UMPK route)
Step 1 of 1: Uridylate kinase, gene pyrH (Clos_1515), UniProt A8MHH1, EC 2.7.4.22
  UMP + ATP = UDP + ADP [RHEA:24400]
  Regulation: Allosterically activated by GTP. Inhibited by UTP.
  Location: Cytoplasm
  Function: Catalyzes the reversible phosphorylation of UMP to UDP.
  Evidence for the pathway: by sequence model

Pathway: CTP biosynthesis via de novo pathway (pyrimidine metabolism) in Alkaliphilus oremlandii (strain OhILAs) (Clostridium oremlandii (strain OhILAs)).
